A drug

## Properties
* Formula: C22H30O3
* Exact mass: 342.2195
* Mol weight: 342.47

## Efficacy
* Antineoplastic, Contraceptive, Progesterone receptor agonist

## Targets
* NR3C3 (PGR)

## Pathways of the targets
* Oocyte meiosis (hsa04114)
* Progesterone-mediated oocyte maturation (hsa04914)
* Estrogen signaling pathway (hsa04915)

## Class
* Hormonal agent
* DG02004  Progesterone
* DG01666  Progesterone receptor agonist

Name of this drug: Megestrol (INN)
KEGG drug D08167
Also called: Chronopil (TN)

## Classification
* Anatomical Therapeutic Chemical (ATC) classification > G GENITO URINARY SYSTEM AND SEX HORMONES > G03 SEX HORMONES AND MODULATORS OF THE GENITAL SYSTEM > G03A HORMONAL CONTRACEPTIVES FOR SYSTEMIC USE > G03AC Progestogens > G03AC05 Megestrol
* Anatomical Therapeutic Chemical (ATC) classification > G GENITO URINARY SYSTEM AND SEX HORMONES > G03 SEX HORMONES AND MODULATORS OF THE GENITAL SYSTEM > G03D PROGESTOGENS > G03DB Pregnadien derivatives > G03DB02 Megestrol
* Anatomical Therapeutic Chemical (ATC) classification > L ANTINEOPLASTIC AND IMMUNOMODULATING AGENTS > L02 ENDOCRINE THERAPY > L02A HORMONES AND RELATED AGENTS > L02AB Progestogens > L02AB01 Megestrol
* Drug groups > Hormonal agent > DG02004  Progesterone > DG00457  Megestrol
* Drug groups > Hormonal agent > DG01666  Progesterone receptor agonist > DG00457  Megestrol
* Target-based classification of drugs > Nuclear receptors > Estrogen like receptors > 3-Ketosteroid receptor > NR3C3 (PGR)

## Comment
* Progestin
* Same as: C07120
* ATC code: G03AC05 G03DB02 L02AB01
* Chemical structure group: DG00457
* Product (DG00457): D00952<US>

## Cross-references
* CAS: 3562-63-8
* PubChem: 96024857
* ChEBI: 6722
* LigandBox: D08167
* NIKKAJI: J14.548C
